# Reference proteome (part 6 of 6)
Organism: Homo sapiens
Source: UniProt keyword, keyword

Members (20325):
TAS1R3, TAS2R1, TAS2R10, TAS2R13, TAS2R14, TAS2R16, TAS2R19, TAS2R2, TAS2R20, TAS2R3, TAS2R30, TAS2R31, TAS2R33, TAS2R36, TAS2R38, TAS2R39, TAS2R4, TAS2R40, TAS2R41, TAS2R42, TAS2R43, TAS2R45, TAS2R46, TAS2R5, TAS2R50, TAS2R60, TAS2R7, TAS2R8, TAS2R9, TASL, TASOR, TASOR2, TASP1, TAT, TATDN1, TATDN2, TATDN3, TAX1BP1, TAX1BP3, TBATA, TBC1D1, TBC1D10A, TBC1D10B, TBC1D10C, TBC1D12, TBC1D13, TBC1D14, TBC1D15, TBC1D16, TBC1D17
TBC1D19, TBC1D2, TBC1D20, TBC1D21, TBC1D22A, TBC1D22B, TBC1D23, TBC1D24, TBC1D25, TBC1D26, TBC1D28, TBC1D29P, TBC1D2B, TBC1D3, TBC1D30, TBC1D31, TBC1D32, TBC1D3B, TBC1D3C, TBC1D3D, TBC1D3E, TBC1D3F, TBC1D3G, TBC1D3H, TBC1D3I, TBC1D3K, TBC1D3L, TBC1D4, TBC1D5, TBC1D7, TBC1D8, TBC1D8B, TBC1D9, TBC1D9B, TBCA, TBCB, TBCC, TBCCD1, TBCD, TBCE, TBCEL, TBCK, TBK1, TBKBP1, TBL1X, TBL1XR1, TBL1Y, TBL2, TBL3, TBP
TBPL1, TBPL2, TBR1, TBRG1, TBRG4, TBX1, TBX10, TBX15, TBX18, TBX19, TBX2, TBX20, TBX21, TBX22, TBX3, TBX4, TBX5, TBX6, TBXA2R, TBXAS1, TBXT, TC2N, TCAF1, TCAF2, TCAIM, TCAP, TCEA1, TCEA2, TCEA3, TCEAL1, TCEAL2, TCEAL3, TCEAL4, TCEAL5, TCEAL6, TCEAL7, TCEAL8, TCEAL9, TCEANC, TCEANC2, TCERG1, TCERG1L, TCF12, TCF15, TCF19, TCF20, TCF21, TCF23, TCF24, TCF25
TCF3, TCF4, TCF7, TCF7L1, TCF7L2, TCFL5, TCHH, TCHHL1, TCHP, TCIM, TCIRG1, TCL1A, TCL1B, TCN1, TCN2, TCOF1, TCP1, TCP10L, TCP11, TCP11L1, TCP11L2, TCP11X1, TCP11X2, TCTA, TCTE1, TCTN1, TCTN2, TCTN3, TDG, TDH, TDO2, TDP1, TDP2, TDRD1, TDRD10, TDRD12, TDRD15, TDRD3, TDRD5, TDRD6, TDRD7, TDRD9, TDRG1, TDRKH, TDRP, TEAD1, TEAD2, TEAD3, TEAD4, TEC
TECPR1, TECPR2, TECR, TECRL, TECTA, TECTB, TEDC1, TEDC2, TEDDM1, TEF, TEFM, TEK, TEKT1, TEKT2, TEKT3, TEKT4, TEKT5, TEKTIP1, TEKTL1, TELO2, TEN1, TENM1, TENM2, TENM3, TENM4, TENT2, TENT4A, TENT4B, TENT5A, TENT5B, TENT5C, TENT5D, TEP1, TEPSIN, TERB1, TERB2, TERF1, TERF2, TERF2IP, TERT, TES, TESC, TESK1, TESK2, TESMIN, TESPA1, TET1, TET2, TET3, TEX10
TEX101, TEX11, TEX12, TEX13A, TEX13B, TEX13C, TEX13D, TEX14, TEX15, TEX19, TEX2, TEX22, TEX26, TEX261, TEX264, TEX28, TEX29, TEX30, TEX35, TEX36, TEX38, TEX44, TEX46, TEX47, TEX48, TEX50, TEX51, TEX52, TEX53, TEX54, TEX55, TEX9, TF, TFAM, TFAP2A, TFAP2B, TFAP2C, TFAP2D, TFAP2E, TFAP4, TFB1M, TFB2M, TFCP2, TFCP2L1, TFDP1, TFDP2, TFDP3, TFE3, TFEB, TFEC
TFF1, TFF2, TFF3, TFG, TFIP11, TFPI, TFPI2, TFPT, TFR2, TFRC, TG, TGDS, TGFA, TGFB1, TGFB1I1, TGFB2, TGFB3, TGFBI, TGFBR1, TGFBR2, TGFBR3, TGFBR3L, TGFBRAP1, TGIF1, TGIF2, TGIF2LX, TGIF2LY, TGM1, TGM2, TGM3, TGM4, TGM5, TGM6, TGM7, TGOLN2, TGS1, TH, THADA, THAP1, THAP10, THAP11, THAP12, THAP2, THAP3, THAP4, THAP5, THAP6, THAP7, THAP8, THAP9
THBD, THBS1, THBS2, THBS3, THBS4, THEM4, THEM5, THEM6, THEMIS, THEMIS2, THG1L, THNSL1, THNSL2, THOC1, THOC2, THOC3, THOC5, THOC6, THOC7, THOP1, THPO, THRA, THRAP3, THRB, THRSP, THSD1, THSD4, THSD7A, THSD7B, THSD8, THTPA, THUMPD1, THUMPD2, THUMPD3, THY1, THYN1, TIA1, TIAL1, TIAM1, TIAM2, TICAM1, TICAM2, TICRR, TIE1, TIFA, TIFAB, TIGAR, TIGD1, TIGD2, TIGD3
TIGD4, TIGD5, TIGD6, TIGD7, TIGIT, TIMD4, TIMELESS, TIMM10, TIMM10B, TIMM13, TIMM17A, TIMM17B, TIMM21, TIMM22, TIMM23, TIMM23B, TIMM29, TIMM44, TIMM50, TIMM8A, TIMM8B, TIMM9, TIMMDC1, TIMP1, TIMP2, TIMP3, TIMP4, TINAG, TINAGL1, TINCR, TINF2, TIPARP, TIPIN, TIPRL, TIRAP, TJAP1, TJP1, TJP2, TJP3, TK1, TK2, TKFC, TKT, TKTL1, TKTL2, TLCD1, TLCD2, TLCD3A, TLCD3B, TLCD4
TLCD5, TLDC2, TLE1, TLE2, TLE3, TLE4, TLE5, TLE6, TLE7, TLK1, TLK2, TLL1, TLL2, TLN1, TLN2, TLNRD1, TLR1, TLR10, TLR2, TLR3, TLR4, TLR5, TLR6, TLR7, TLR8, TLR9, TLX1, TLX1NB, TLX2, TLX3, TM2D1, TM2D2, TM2D3, TM4SF1, TM4SF18, TM4SF19, TM4SF20, TM4SF4, TM4SF5, TM6SF1, TM6SF2, TM7SF2, TM7SF3, TM9SF1, TM9SF2, TM9SF3, TM9SF4, TMA16, TMA7, TMA7B
TMBIM1, TMBIM4, TMBIM6, TMC1, TMC2, TMC3, TMC4, TMC5, TMC6, TMC7, TMC8, TMCC1, TMCC2, TMCC3, TMCO1, TMCO2, TMCO3, TMCO4, TMCO5A, TMCO5B, TMCO6, TMDD1, TMED1, TMED10, TMED2, TMED3, TMED4, TMED5, TMED6, TMED7, TMED8, TMED9, TMEFF1, TMEFF2, TMEM100, TMEM101, TMEM102, TMEM104, TMEM105, TMEM106A, TMEM106B, TMEM106C, TMEM107, TMEM108, TMEM109, TMEM11, TMEM114, TMEM115, TMEM116, TMEM117
TMEM119, TMEM120A, TMEM120B, TMEM121, TMEM121B, TMEM123, TMEM125, TMEM126A, TMEM126B, TMEM127, TMEM128, TMEM129, TMEM130, TMEM131, TMEM131L, TMEM132A, TMEM132B, TMEM132C, TMEM132D, TMEM132E, TMEM132E-DT, TMEM134, TMEM135, TMEM138, TMEM139, TMEM140, TMEM141, TMEM143, TMEM144, TMEM145, TMEM147, TMEM14A, TMEM14B, TMEM14C, TMEM14DP, TMEM14EP, TMEM150A, TMEM150B, TMEM150C, TMEM151A, TMEM151B, TMEM154, TMEM156, TMEM158, TMEM160, TMEM161A, TMEM161B, TMEM163, TMEM164, TMEM165
TMEM167A, TMEM167B, TMEM168, TMEM169, TMEM17, TMEM170A, TMEM170B, TMEM171, TMEM174, TMEM175, TMEM176A, TMEM176B, TMEM177, TMEM178A, TMEM178B, TMEM179, TMEM179B, TMEM18, TMEM181, TMEM182, TMEM183A, TMEM183BP, TMEM184A, TMEM184B, TMEM184C, TMEM185A, TMEM185B, TMEM186, TMEM187, TMEM19, TMEM190, TMEM191A, TMEM191B, TMEM191C, TMEM192, TMEM196, TMEM198, TMEM200A, TMEM200B, TMEM200C, TMEM201, TMEM202, TMEM203, TMEM204, TMEM205, TMEM207, TMEM208, TMEM209, TMEM210, TMEM212
TMEM213, TMEM214, TMEM215, TMEM216, TMEM217, TMEM217B, TMEM218, TMEM219, TMEM220, TMEM221, TMEM222, TMEM223, TMEM225, TMEM225B, TMEM229A, TMEM229B, TMEM230, TMEM231, TMEM232, TMEM233, TMEM234, TMEM235, TMEM236, TMEM237, TMEM238, TMEM238L, TMEM239, TMEM240, TMEM241, TMEM242, TMEM243, TMEM244, TMEM245, TMEM247, TMEM248, TMEM249, TMEM25, TMEM250, TMEM252, TMEM253, TMEM254, TMEM255A, TMEM255B, TMEM256, TMEM258, TMEM259, TMEM26, TMEM260, TMEM262, TMEM263
TMEM265, TMEM266, TMEM267, TMEM268, TMEM269, TMEM270, TMEM271, TMEM272, TMEM273, TMEM275, TMEM276, TMEM278, TMEM30A, TMEM30B, TMEM30CP, TMEM31, TMEM33, TMEM35A, TMEM35B, TMEM37, TMEM38A, TMEM38B, TMEM39A, TMEM39B, TMEM40, TMEM41A, TMEM41B, TMEM42, TMEM43, TMEM44, TMEM45A, TMEM45B, TMEM47, TMEM50A, TMEM50B, TMEM51, TMEM52, TMEM52B, TMEM53, TMEM54, TMEM59, TMEM59L, TMEM60, TMEM61, TMEM62, TMEM63A, TMEM63B, TMEM63C, TMEM64, TMEM65
TMEM67, TMEM68, TMEM69, TMEM70, TMEM71, TMEM72, TMEM74, TMEM74B, TMEM78, TMEM79, TMEM80, TMEM81, TMEM82, TMEM86A, TMEM86B, TMEM87A, TMEM87B, TMEM88, TMEM89, TMEM8B, TMEM9, TMEM91, TMEM92, TMEM94, TMEM95, TMEM97, TMEM98, TMEM9B, TMF1, TMIE, TMIGD1, TMIGD2, TMIGD3, TMLHE, TMOD1, TMOD2, TMOD3, TMOD4, TMPO, TMPPE, TMPRSS11A, TMPRSS11B, TMPRSS11D, TMPRSS11E, TMPRSS11F, TMPRSS12, TMPRSS13, TMPRSS15, TMPRSS2, TMPRSS3
TMPRSS4, TMPRSS5, TMPRSS6, TMPRSS7, TMPRSS9, TMSB10, TMSB15A, TMSB15B, TMSB15C, TMSB4X, TMSB4Y, TMT1A, TMT1B, TMTC1, TMTC2, TMTC3, TMTC4, TMUB1, TMUB2, TMX1, TMX2, TMX3, TMX4, TNC, TNF, TNFAIP1, TNFAIP2, TNFAIP3, TNFAIP6, TNFAIP8, TNFAIP8L1, TNFAIP8L2, TNFAIP8L3, TNFRSF10A, TNFRSF10B, TNFRSF10C, TNFRSF10D, TNFRSF11A, TNFRSF11B, TNFRSF12A, TNFRSF13B, TNFRSF13C, TNFRSF14, TNFRSF17, TNFRSF18, TNFRSF19, TNFRSF1A, TNFRSF1B, TNFRSF21, TNFRSF25
TNFRSF4, TNFRSF6B, TNFRSF8, TNFRSF9, TNFSF10, TNFSF11, TNFSF12, TNFSF13, TNFSF13B, TNFSF14, TNFSF15, TNFSF18, TNFSF4, TNFSF8, TNFSF9, TNIK, TNIP1, TNIP2, TNIP3, TNK1, TNK2, TNKS, TNKS1BP1, TNKS2, TNMD, TNN, TNNC1, TNNC2, TNNI1, TNNI2, TNNI3, TNNI3K, TNNT1, TNNT2, TNNT3, TNP1, TNP2, TNPO1, TNPO2, TNPO3, TNR, TNRC18, TNRC6A, TNRC6B, TNRC6C, TNS1, TNS2, TNS3, TNS4, TNXA
TNXB, TOB1, TOB2, TOE1, TOGARAM1, TOGARAM2, TOLLIP, TOM1, TOM1L1, TOM1L2, TOMM20, TOMM20L, TOMM22, TOMM34, TOMM40, TOMM40L, TOMM5, TOMM6, TOMM7, TOMM70, TOMT, TONSL, TOP1, TOP1MT, TOP2A, TOP2B, TOP3A, TOP3B, TOP6BL, TOPAZ1, TOPBP1, TOPORS, TOR1A, TOR1AIP1, TOR1AIP2, TOR1B, TOR2A, TOR3A, TOR4A, TOX, TOX2, TOX3, TOX4, TP53, TP53AIP1, TP53BP1, TP53BP2, TP53I11, TP53I13, TP53I3
TP53INP1, TP53INP2, TP53RK, TP53TG3E, TP53TG5, TP63, TP73, TPBG, TPBGL, TPCN1, TPCN2, TPD52, TPD52L1, TPD52L2, TPD52L3, TPGS1, TPGS2, TPH1, TPH2, TPI1, TPK1, TPM1, TPM2, TPM3, TPM4, TPMT, TPO, TPP1, TPP2, TPPP, TPPP2, TPPP3, TPR, TPRA1, TPRG1, TPRG1L, TPRKB, TPRN, TPRX1, TPRX2, TPRXL, TPSAB1, TPSB2, TPSD1, TPSG1, TPST1, TPST2, TPT1, TPT1P8, TPTE
TPTE2, TPTE2P1, TPX2, TRA, TRA2A, TRA2B, TRABD, TRABD2A, TRABD2B, TRAC, TRADD, TRAF1, TRAF2, TRAF3, TRAF3IP1, TRAF3IP2, TRAF3IP3, TRAF4, TRAF5, TRAF6, TRAF7, TRAFD1, TRAIP, TRAJ3, TRAJ31, TRAJ42, TRAK1, TRAK2, TRAM1, TRAM1L1, TRAM2, TRANK1, TRAP1, TRAPPC1, TRAPPC10, TRAPPC11, TRAPPC12, TRAPPC13, TRAPPC14, TRAPPC2, TRAPPC2B, TRAPPC2L, TRAPPC3, TRAPPC3L, TRAPPC4, TRAPPC5, TRAPPC6A, TRAPPC6B, TRAPPC8, TRAPPC9
TRARG1, TRAT1, TRAV1-1, TRAV1-2, TRAV10, TRAV12-1, TRAV12-2, TRAV12-3, TRAV13-1, TRAV13-2, TRAV14DV4, TRAV16, TRAV17, TRAV18, TRAV19, TRAV2, TRAV20, TRAV21, TRAV22, TRAV23DV6, TRAV24, TRAV25, TRAV26-1, TRAV26-2, TRAV27, TRAV29DV5, TRAV3, TRAV30, TRAV34, TRAV35, TRAV36DV7, TRAV38-1, TRAV38-2DV8, TRAV39, TRAV4, TRAV40, TRAV41, TRAV5, TRAV6, TRAV7, TRAV8-1, TRAV8-2, TRAV8-3, TRAV8-4, TRAV8-6, TRAV9-1, TRAV9-2, TRB, TRBC1, TRBC2
TRBD1, TRBJ1-1, TRBJ1-2, TRBJ1-3, TRBJ1-4, TRBJ1-5, TRBJ1-6, TRBJ2-1, TRBJ2-2, TRBJ2-3, TRBJ2-4, TRBJ2-5, TRBJ2-6, TRBJ2-7, TRBV10-1, TRBV10-2, TRBV10-3, TRBV11-1, TRBV11-2, TRBV11-3, TRBV12-3, TRBV12-4, TRBV12-5, TRBV13, TRBV14, TRBV16, TRBV17, TRBV18, TRBV19, TRBV2, TRBV20-1, TRBV23-1, TRBV24-1, TRBV25-1, TRBV27, TRBV28, TRBV29-1, TRBV3-1, TRBV30, TRBV4-1, TRBV4-2, TRBV4-3, TRBV5-1, TRBV5-3, TRBV5-4, TRBV5-5, TRBV5-6, TRBV5-7, TRBV5-8, TRBV6-1
TRBV6-2, TRBV6-3, TRBV6-4, TRBV6-5, TRBV6-6, TRBV6-7, TRBV6-8, TRBV6-9, TRBV7-1, TRBV7-2, TRBV7-3, TRBV7-4, TRBV7-6, TRBV7-7, TRBV7-8, TRBV7-9, TRBV9, TRDC, TRDD1, TRDJ1, TRDMT1, TRDN, TRDV1, TRDV2, TRDV3, TREH, TREM1, TREM2, TREML1, TREML2, TREML4, TRERF1, TREX1, TREX2, TRGC1, TRGC2, TRGJ1, TRGV1, TRGV10, TRGV11, TRGV2, TRGV3, TRGV4, TRGV5, TRGV8, TRGV9, TRH, TRHDE, TRHR, TRIAP1
TRIB1, TRIB2, TRIB3, TRIL, TRIM10, TRIM11, TRIM13, TRIM14, TRIM15, TRIM16, TRIM16L, TRIM17, TRIM2, TRIM21, TRIM22, TRIM23, TRIM24, TRIM25, TRIM26, TRIM27, TRIM28, TRIM29, TRIM3, TRIM31, TRIM32, TRIM33, TRIM34, TRIM35, TRIM36, TRIM37, TRIM38, TRIM39, TRIM4, TRIM40, TRIM41, TRIM42, TRIM43, TRIM43B, TRIM44, TRIM45, TRIM46, TRIM47, TRIM48, TRIM49, TRIM49B, TRIM49C, TRIM49D2, TRIM5, TRIM50, TRIM51
TRIM51G, TRIM52, TRIM54, TRIM55, TRIM56, TRIM58, TRIM59, TRIM6, TRIM60, TRIM61, TRIM62, TRIM63, TRIM64, TRIM64B, TRIM64C, TRIM65, TRIM66, TRIM67, TRIM68, TRIM69, TRIM7, TRIM71, TRIM72, TRIM73, TRIM74, TRIM75, TRIM77, TRIM8, TRIM9, TRIML1, TRIML2, TRIO, TRIOBP, TRIP10, TRIP11, TRIP12, TRIP13, TRIP4, TRIP6, TRIQK, TRIR, TRIT1, TRMO, TRMT1, TRMT10A, TRMT10B, TRMT10C, TRMT11, TRMT112, TRMT12
TRMT13, TRMT1L, TRMT2A, TRMT2B, TRMT44, TRMT5, TRMT6, TRMT61A, TRMT61B, TRMT9B, TRMU, TRNAU1AP, TRNP1, TRNT1, TRO, TROAP, TRPA1, TRPC1, TRPC3, TRPC4, TRPC4AP, TRPC5, TRPC5OS, TRPC6, TRPC7, TRPM1, TRPM2, TRPM3, TRPM4, TRPM5, TRPM6, TRPM7, TRPM8, TRPS1, TRPT1, TRPV1, TRPV2, TRPV3, TRPV4, TRPV5, TRPV6, TRRAP, TRUB1, TRUB2, TSACC, TSBP1, TSC1, TSC2, TSC22D1, TSC22D2
TSC22D3, TSC22D4, TSEN15, TSEN2, TSEN34, TSEN54, TSFM, TSG101, TSGA10, TSGA10IP, TSGA13, TSHB, TSHR, TSHZ1, TSHZ2, TSHZ3, TSKS, TSKU, TSLP, TSN, TSNARE1, TSNAX, TSNAXIP1, TSPAN1, TSPAN10, TSPAN11, TSPAN12, TSPAN13, TSPAN14, TSPAN15, TSPAN16, TSPAN17, TSPAN18, TSPAN19, TSPAN2, TSPAN3, TSPAN31, TSPAN32, TSPAN33, TSPAN4, TSPAN5, TSPAN6, TSPAN7, TSPAN8, TSPAN9, TSPEAR, TSPO, TSPO2, TSPOAP1, TSPY1
TSPY10, TSPY2, TSPY26P, TSPY3, TSPY4, TSPY8, TSPY9, TSPYL1, TSPYL2, TSPYL4, TSPYL5, TSPYL6, TSR1, TSR2, TSR3, TSSC4, TSSK1B, TSSK2, TSSK3, TSSK4, TSSK6, TST, TSTD1, TSTD2, TSTD3, TTBK1, TTBK2, TTC1, TTC12, TTC13, TTC14, TTC16, TTC17, TTC19, TTC21A, TTC21B, TTC22, TTC23, TTC23L, TTC24, TTC27, TTC28, TTC29, TTC3, TTC31, TTC32, TTC33, TTC34, TTC36, TTC38
TTC39A, TTC39B, TTC39C, TTC4, TTC41P, TTC5, TTC6, TTC7A, TTC7B, TTC8, TTC9, TTC9B, TTC9C, TTF1, TTF2, TTI1, TTI2, TTK, TTL, TTLL1, TTLL10, TTLL11, TTLL12, TTLL13, TTLL2, TTLL3, TTLL4, TTLL5, TTLL6, TTLL7, TTLL8, TTLL9, TTMP, TTN, TTPA, TTPAL, TTR, TTTY10, TTTY12, TTTY13, TTYH1, TTYH2, TTYH3, TUB, TUBA1A, TUBA1B, TUBA1C, TUBA3C, TUBA3D, TUBA3E
TUBA4A, TUBA4B, TUBA8, TUBAL3, TUBB, TUBB1, TUBB2A, TUBB2B, TUBB3, TUBB4A, TUBB4B, TUBB6, TUBB8, TUBB8B, TUBD1, TUBE1, TUBG1, TUBG2, TUBGCP2, TUBGCP3, TUBGCP4, TUBGCP5, TUBGCP6, TUFM, TUFT1, TUG1, TULP1, TULP2, TULP3, TULP4, TUNAR, TUSC1, TUSC2, TUSC3, TUT1, TUT4, TUT7, TVP23A, TVP23B, TVP23C, TWF1, TWF2, TWIST1, TWIST2, TWNK, TWSG1, TXK, TXLNA, TXLNB, TXLNG
TXLNGY, TXN, TXN2, TXNDC11, TXNDC12, TXNDC15, TXNDC16, TXNDC17, TXNDC2, TXNDC5, TXNDC8, TXNDC9, TXNIP, TXNL1, TXNL4A, TXNL4B, TXNRD1, TXNRD2, TXNRD3, TYK2, TYMP, TYMS, TYMSOS, TYR, TYRO3, TYROBP, TYRP1, TYSND1, TYW1, TYW1B, TYW3, TYW5, U2AF1, U2AF1L4, U2AF2, U2SURP, UACA, UAP1, UAP1L1, UBA1, UBA2, UBA3, UBA5, UBA52, UBA6, UBA7, UBAC1, UBAC2, UBALD1, UBALD2
UBAP1, UBAP1L, UBAP2, UBAP2L, UBASH3A, UBASH3B, UBB, UBC, UBD, UBE2A, UBE2B, UBE2C, UBE2D1, UBE2D2, UBE2D3, UBE2D4, UBE2DNL, UBE2E1, UBE2E2, UBE2E3, UBE2F, UBE2G1, UBE2G2, UBE2H, UBE2I, UBE2J1, UBE2J2, UBE2K, UBE2L3, UBE2L5, UBE2L6, UBE2M, UBE2N, UBE2NL, UBE2O, UBE2Q1, UBE2Q2, UBE2QL1, UBE2R2, UBE2S, UBE2T, UBE2U, UBE2V1, UBE2V2, UBE2W, UBE2Z, UBE3A, UBE3B, UBE3C, UBE3D
UBE4A, UBE4B, UBFD1, UBIAD1, UBL3, UBL4A, UBL4B, UBL5, UBL7, UBLCP1, UBN1, UBN2, UBOX5, UBP1, UBQLN1, UBQLN2, UBQLN3, UBQLN4, UBQLNL, UBR1, UBR2, UBR3, UBR4, UBR5, UBR7, UBTD1, UBTD2, UBTF, UBTFL1, UBTFL6, UBXN1, UBXN10, UBXN11, UBXN2A, UBXN2B, UBXN4, UBXN6, UBXN7, UBXN8, UCHL1, UCHL3, UCHL5, UCK1, UCK2, UCKL1, UCMA, UCN, UCN2, UCN3, UCP1
UCP2, UCP3, UEVLD, UFC1, UFD1, UFL1, UFM1, UFSP1, UFSP2, UGCG, UGDH, UGGT1, UGGT2, UGP2, UGT1A1, UGT1A10, UGT1A3, UGT1A4, UGT1A5, UGT1A6, UGT1A7, UGT1A8, UGT1A9, UGT2A1, UGT2A2, UGT2A3, UGT2B10, UGT2B11, UGT2B15, UGT2B17, UGT2B28, UGT2B4, UGT2B7, UGT3A1, UGT3A2, UGT8, UHMK1, UHRF1, UHRF2, UIMC1, ULBP1, ULBP2, ULBP3, ULK1, ULK2, ULK3, ULK4, UMAD1, UMOD, UMODL1
UMODL1-AS1, UMPS, UNC119, UNC119B, UNC13A, UNC13B, UNC13C, UNC13D, UNC45A, UNC45B, UNC50, UNC5A, UNC5B, UNC5C, UNC5CL, UNC5D, UNC79, UNC80, UNC93A, UNC93B1, UNCX, UNG, UNK, UNKL, UPB1, UPF1, UPF2, UPF3A, UPF3B, UPK1A, UPK1B, UPK2, UPK3A, UPK3B, UPK3BL1, UPK3BL2, UPP1, UPP2, UPRT, UQCC1, UQCC2, UQCC3, UQCC4, UQCC5, UQCC6, UQCR10, UQCR11, UQCRB, UQCRC1, UQCRC2
UQCRFS1, UQCRFS1P1, UQCRH, UQCRHL, UQCRQ, URAD, URB1, URB1-AS1, URB2, URGCP, URI1, URM1, UROC1, UROD, USB1, USE1, USF1, USF2, USF3, USH1C, USH1G, USH2A, USHBP1, USO1, USP1, USP10, USP11, USP12, USP13, USP14, USP15, USP16, USP17L1, USP17L10, USP17L11, USP17L12, USP17L13, USP17L15, USP17L17, USP17L18, USP17L19, USP17L2, USP17L20, USP17L21, USP17L22, USP17L23, USP17L24, USP17L3, USP17L4, USP17L5
USP17L6P, USP17L7, USP17L8, USP18, USP19, USP2, USP20, USP21, USP22, USP24, USP25, USP26, USP27X, USP28, USP29, USP3, USP30, USP31, USP32, USP33, USP34, USP35, USP36, USP37, USP38, USP39, USP4, USP40, USP42, USP43, USP44, USP45, USP46, USP47, USP48, USP49, USP5, USP50, USP51, USP53, USP54, USP6, USP6NL, USP7, USP8, USP9X, USP9Y, USPL1, UST, UTF1
UTP11, UTP14A, UTP14C, UTP15, UTP18, UTP20, UTP23, UTP25, UTP3, UTP4, UTP6, UTRN, UTS2, UTS2B, UTS2R, UTY, UVRAG, UVSSA, UXS1, UXT, VAC14, VAMP1, VAMP2, VAMP3, VAMP4, VAMP5, VAMP7, VAMP8, VANGL1, VANGL2, VAPA, VAPB, VARS1, VARS2, VASH1, VASH2, VASN, VASP, VAT1, VAT1L, VAV1, VAV2, VAV3, VAX1, VAX2, VBP1, VCAM1, VCAN, VCF1, VCF2
VCL, VCP, VCPIP1, VCPKMT, VCX, VCX2, VCX3A, VCX3B, VCY1B, VDAC1, VDAC2, VDAC3, VDR, VEGFA, VEGFB, VEGFC, VEGFD, VENTX, VENTXP1, VEPH1, VEZF1, VEZT, VGF, VGLL1, VGLL2, VGLL3, VGLL4, VHL, VHLL, VIL1, VILL, VIM, VIP, VIPAS39, VIPR1, VIPR2, VIRMA, VIT, VKORC1, VKORC1L1, VLDLR, VMA12, VMA21, VMA22, VMAC, VMO1, VMP1, VN1R1, VN1R17P, VN1R2
VN1R3, VN1R4, VN1R5, VNN1, VNN2, VOPP1, VPREB1, VPREB3, VPS11, VPS13A, VPS13B, VPS13C, VPS13D, VPS16, VPS18, VPS25, VPS26A, VPS26B, VPS26C, VPS28, VPS29, VPS33A, VPS33B, VPS35, VPS35L, VPS36, VPS37A, VPS37B, VPS37C, VPS37D, VPS39, VPS41, VPS45, VPS4A, VPS4B, VPS50, VPS51, VPS52, VPS53, VPS54, VPS72, VPS8, VPS9D1, VRK1, VRK2, VRK3, VRTN, VSIG1, VSIG10, VSIG10L
VSIG10L2, VSIG2, VSIG4, VSIG8, VSIR, VSNL1, VSTM1, VSTM2A, VSTM2B, VSTM2L, VSTM4, VSTM5, VSX1, VSX2, VTA1, VTCN1, VTI1A, VTI1B, VTN, VWA1, VWA2, VWA3A, VWA3B, VWA5A, VWA5B1, VWA5B2, VWA7, VWA8, VWC2, VWC2L, VWCE, VWDE, VWF, VXN, WAC, WAPL, WARS1, WARS2, WAS, WASF1, WASF2, WASF3, WASH2P, WASH3P, WASH4P, WASH6P, WASHC1, WASHC2A, WASHC2C, WASHC3
WASHC4, WASHC5, WASL, WBP1, WBP11, WBP1L, WBP2, WBP2NL, WBP4, WDCP, WDFY1, WDFY2, WDFY3, WDFY4, WDHD1, WDPCP, WDR1, WDR11, WDR12, WDR13, WDR17, WDR18, WDR19, WDR20, WDR24, WDR25, WDR26, WDR27, WDR3, WDR31, WDR33, WDR35, WDR36, WDR37, WDR38, WDR4, WDR41, WDR43, WDR44, WDR45, WDR45B, WDR46, WDR47, WDR48, WDR5, WDR53, WDR54, WDR55, WDR59, WDR5B
WDR6, WDR62, WDR64, WDR7, WDR70, WDR72, WDR73, WDR74, WDR75, WDR76, WDR77, WDR81, WDR82, WDR83, WDR83OS, WDR86, WDR87, WDR88, WDR89, WDR90, WDR91, WDR93, WDR97, WDSUB1, WDTC1, WEE1, WEE2, WFDC1, WFDC10A, WFDC10B, WFDC11, WFDC12, WFDC13, WFDC2, WFDC3, WFDC5, WFDC6, WFDC8, WFDC9, WFIKKN1, WFIKKN2, WFS1, WHAMM, WHAMMP3, WHR1, WHRN, WIF1, WIPF1, WIPF2, WIPF3
WIPI1, WIPI2, WIZ, WLS, WNK1, WNK2, WNK3, WNK4, WNT1, WNT10A, WNT10B, WNT11, WNT16, WNT2, WNT2B, WNT3, WNT3A, WNT4, WNT5A, WNT5B, WNT6, WNT7A, WNT7B, WNT8A, WNT8B, WNT9A, WNT9B, WRAP53, WRAP73, WRN, WRNIP1, WSB1, WSB2, WSCD1, WSCD2, WT1, WT1-AS, WTAP, WTIP, WWC1, WWC2, WWC2-AS2, WWC3, WWOX, WWP1, WWP2, WWTR1, XAB2, XAF1, XAGE1B
XAGE2, XAGE3, XAGE5, XBP1, XCL1, XCL2, XCR1, XDH, XG, XIAP, XIRP1, XIRP2, XK, XKR3, XKR4, XKR5, XKR6, XKR7, XKR8, XKR9, XKRX, XKRY, XNDC1N, XPA, XPC, XPNPEP1, XPNPEP2, XPNPEP3, XPO1, XPO4, XPO5, XPO6, XPO7, XPOT, XPR1, XRCC1, XRCC2, XRCC3, XRCC4, XRCC5, XRCC6, XRN1, XRN2, XRRA1, XXYLT1, XYLB, XYLT1, XYLT2, YAE1, YAF2
YAP1, YARS1, YARS2, YBEY, YBX1, YBX2, YBX3, YDJC, YEATS2, YEATS4, YES1, YIF1A, YIF1B, YIPF1, YIPF2, YIPF3, YIPF4, YIPF5, YIPF6, YIPF7, YJEFN3, YJU2, YJU2B, YKT6, YLPM1, YME1L1, YOD1, YPEL1, YPEL2, YPEL3, YPEL4, YPEL5, YRDC, YTHDC1, YTHDC2, YTHDF1, YTHDF2, YTHDF3, YWHAB, YWHAE, YWHAG, YWHAH, YWHAH-AS1, YWHAQ, YWHAZ, YY1, YY1AP1, YY2, ZACN, ZAN
ZAP70, ZAR1, ZAR1L, ZBBX, ZBED1, ZBED10P, ZBED2, ZBED3, ZBED4, ZBED5, ZBED6, ZBP1, ZBTB1, ZBTB10, ZBTB11, ZBTB12, ZBTB14, ZBTB16, ZBTB17, ZBTB18, ZBTB2, ZBTB20, ZBTB21, ZBTB22, ZBTB24, ZBTB25, ZBTB26, ZBTB3, ZBTB32, ZBTB33, ZBTB34, ZBTB37, ZBTB38, ZBTB39, ZBTB4, ZBTB40, ZBTB41, ZBTB42, ZBTB43, ZBTB44, ZBTB45, ZBTB46, ZBTB47, ZBTB48, ZBTB49, ZBTB5, ZBTB6, ZBTB7A, ZBTB7B, ZBTB7C
ZBTB8A, ZBTB8B, ZBTB8OS, ZBTB9, ZC2HC1A, ZC2HC1B, ZC2HC1C, ZC3H10, ZC3H11A, ZC3H11B, ZC3H11C, ZC3H12A, ZC3H12B, ZC3H12C, ZC3H12D, ZC3H13, ZC3H14, ZC3H15, ZC3H18, ZC3H3, ZC3H4, ZC3H6, ZC3H7A, ZC3H7B, ZC3H8, ZC3HAV1, ZC3HAV1L, ZC3HC1, ZC4H2, ZCCHC10, ZCCHC12, ZCCHC13, ZCCHC14, ZCCHC17, ZCCHC18, ZCCHC2, ZCCHC24, ZCCHC3, ZCCHC4, ZCCHC7, ZCCHC8, ZCCHC9, ZCRB1, ZCWPW1, ZCWPW2, ZDBF2, ZDHHC1, ZDHHC11, ZDHHC11B, ZDHHC12
ZDHHC13, ZDHHC14, ZDHHC15, ZDHHC16, ZDHHC17, ZDHHC18, ZDHHC19, ZDHHC2, ZDHHC20, ZDHHC21, ZDHHC22, ZDHHC23, ZDHHC24, ZDHHC3, ZDHHC4, ZDHHC5, ZDHHC6, ZDHHC7, ZDHHC8, ZDHHC9, ZEB1, ZEB2, ZER1, ZFAND1, ZFAND2A, ZFAND2B, ZFAND3, ZFAND4, ZFAND5, ZFAND6, ZFAT, ZFC3H1, ZFHX2, ZFHX3, ZFHX4, ZFP1, ZFP14, ZFP2, ZFP28, ZFP3, ZFP30, ZFP36, ZFP36L1, ZFP36L2, ZFP37, ZFP41, ZFP42, ZFP57, ZFP62, ZFP64
ZFP69, ZFP69B, ZFP82, ZFP90, ZFP91, ZFP92, ZFPL1, ZFPM1, ZFPM2, ZFR, ZFR2, ZFTA, ZFTRAF1, ZFX, ZFY, ZFYVE1, ZFYVE16, ZFYVE19, ZFYVE21, ZFYVE26, ZFYVE27, ZFYVE28, ZFYVE9, ZG16, ZG16B, ZGLP1, ZGPAT, ZGRF1, ZHX1, ZHX1-C8orf76, ZHX2, ZHX3, ZIC1, ZIC2, ZIC3, ZIC4, ZIC5, ZIK1, ZIM2, ZIM3, ZKSCAN1, ZKSCAN2, ZKSCAN3, ZKSCAN4, ZKSCAN5, ZKSCAN7, ZKSCAN8, ZMAT1, ZMAT2, ZMAT3
ZMAT4, ZMAT5, ZMIZ1, ZMIZ2, ZMPSTE24, ZMYM1, ZMYM2, ZMYM3, ZMYM4, ZMYM5, ZMYM6, ZMYND10, ZMYND11, ZMYND12, ZMYND15, ZMYND19, ZMYND8, ZNF10, ZNF100, ZNF101, ZNF106, ZNF107, ZNF112, ZNF114, ZNF117, ZNF12, ZNF121, ZNF124, ZNF131, ZNF132, ZNF133, ZNF134, ZNF135, ZNF136, ZNF137P, ZNF138, ZNF14, ZNF140, ZNF141, ZNF142, ZNF143, ZNF146, ZNF148, ZNF154, ZNF155, ZNF157, ZNF16, ZNF160, ZNF165, ZNF169
ZNF17, ZNF174, ZNF175, ZNF177, ZNF18, ZNF180, ZNF181, ZNF182, ZNF184, ZNF185, ZNF189, ZNF19, ZNF195, ZNF197, ZNF2, ZNF20, ZNF200, ZNF202, ZNF205, ZNF207, ZNF208, ZNF211, ZNF212, ZNF213, ZNF214, ZNF215, ZNF217, ZNF219, ZNF22, ZNF22-AS1, ZNF221, ZNF222, ZNF223, ZNF224, ZNF225, ZNF226, ZNF227, ZNF229, ZNF23, ZNF230, ZNF232, ZNF233, ZNF234, ZNF235, ZNF236, ZNF239, ZNF24, ZNF248, ZNF25, ZNF250
ZNF251, ZNF252P-AS1, ZNF253, ZNF254, ZNF256, ZNF257, ZNF26, ZNF260, ZNF263, ZNF264, ZNF266, ZNF267, ZNF268, ZNF273, ZNF274, ZNF275, ZNF276, ZNF277, ZNF28, ZNF280A, ZNF280B, ZNF280C, ZNF280D, ZNF281, ZNF282, ZNF283, ZNF284, ZNF285, ZNF286A, ZNF286B, ZNF287, ZNF292, ZNF295-AS1, ZNF296, ZNF3, ZNF30, ZNF300, ZNF302, ZNF304, ZNF311, ZNF316, ZNF317, ZNF318, ZNF319, ZNF32, ZNF320, ZNF321P, ZNF322, ZNF324, ZNF324B
ZNF326, ZNF329, ZNF330, ZNF331, ZNF333, ZNF334, ZNF335, ZNF337, ZNF33A, ZNF33B, ZNF34, ZNF341, ZNF343, ZNF345, ZNF346, ZNF347, ZNF35, ZNF350, ZNF354A, ZNF354B, ZNF354C, ZNF355P, ZNF358, ZNF362, ZNF365, ZNF366, ZNF367, ZNF37A, ZNF382, ZNF383, ZNF384, ZNF385A, ZNF385B, ZNF385C, ZNF385D, ZNF391, ZNF394, ZNF395, ZNF396, ZNF397, ZNF398, ZNF404, ZNF407, ZNF408, ZNF41, ZNF410, ZNF414, ZNF415, ZNF416, ZNF417
ZNF418, ZNF419, ZNF420, ZNF423, ZNF425, ZNF426, ZNF428, ZNF429, ZNF43, ZNF430, ZNF431, ZNF432, ZNF433, ZNF436, ZNF436-AS1, ZNF438, ZNF439, ZNF44, ZNF440, ZNF441, ZNF442, ZNF443, ZNF444, ZNF445, ZNF446, ZNF449, ZNF45, ZNF451, ZNF454, ZNF460, ZNF461, ZNF462, ZNF467, ZNF468, ZNF469, ZNF470, ZNF471, ZNF473, ZNF474, ZNF475, ZNF479, ZNF48, ZNF480, ZNF483, ZNF484, ZNF485, ZNF486, ZNF487, ZNF488, ZNF490
ZNF491, ZNF492, ZNF493, ZNF496, ZNF497, ZNF500, ZNF501, ZNF502, ZNF503, ZNF503-AS2, ZNF506, ZNF507, ZNF510, ZNF511, ZNF512, ZNF512B, ZNF513, ZNF514, ZNF516, ZNF516-DT, ZNF517, ZNF518A, ZNF518B, ZNF519, ZNF521, ZNF524, ZNF525, ZNF526, ZNF527, ZNF528, ZNF529, ZNF530, ZNF532, ZNF534, ZNF536, ZNF540, ZNF541, ZNF542P, ZNF543, ZNF544, ZNF546, ZNF547, ZNF548, ZNF549, ZNF550, ZNF551, ZNF552, ZNF554, ZNF555, ZNF556
ZNF557, ZNF558, ZNF559, ZNF560, ZNF561, ZNF561-AS1, ZNF562, ZNF563, ZNF564, ZNF565, ZNF566, ZNF567, ZNF568, ZNF569, ZNF57, ZNF570, ZNF571, ZNF572, ZNF573, ZNF574, ZNF575, ZNF576, ZNF577, ZNF578, ZNF579, ZNF580, ZNF581, ZNF582, ZNF583, ZNF584, ZNF585A, ZNF585B, ZNF586, ZNF587, ZNF587B, ZNF589, ZNF592, ZNF593, ZNF593OS, ZNF594, ZNF595, ZNF596, ZNF597, ZNF598, ZNF599, ZNF600, ZNF605, ZNF606, ZNF607, ZNF608
ZNF609, ZNF610, ZNF611, ZNF613, ZNF614, ZNF615, ZNF616, ZNF618, ZNF619, ZNF620, ZNF621, ZNF622, ZNF623, ZNF624, ZNF625, ZNF626, ZNF627, ZNF628, ZNF629, ZNF630, ZNF638, ZNF639, ZNF641, ZNF644, ZNF646, ZNF648, ZNF649, ZNF652, ZNF653, ZNF654, ZNF655, ZNF658, ZNF658B, ZNF66, ZNF660, ZNF662, ZNF664, ZNF665, ZNF667, ZNF668, ZNF669, ZNF670, ZNF671, ZNF672, ZNF674, ZNF675, ZNF676, ZNF677, ZNF678, ZNF679
ZNF680, ZNF681, ZNF682, ZNF683, ZNF684, ZNF687, ZNF688, ZNF689, ZNF69, ZNF691, ZNF692, ZNF695, ZNF696, ZNF697, ZNF699, ZNF7, ZNF70, ZNF700, ZNF701, ZNF702P, ZNF703, ZNF704, ZNF705A, ZNF705B, ZNF705D, ZNF705EP, ZNF705G, ZNF706, ZNF707, ZNF708, ZNF709, ZNF71, ZNF710, ZNF711, ZNF713, ZNF714, ZNF716, ZNF717, ZNF718, ZNF721, ZNF722, ZNF723, ZNF724, ZNF726, ZNF726P1, ZNF727, ZNF728, ZNF729, ZNF730, ZNF732
ZNF735, ZNF736, ZNF737, ZNF738, ZNF74, ZNF740, ZNF746, ZNF747, ZNF749, ZNF750, ZNF75A, ZNF75CP, ZNF75D, ZNF76, ZNF761, ZNF763, ZNF764, ZNF765, ZNF766, ZNF767P, ZNF768, ZNF77, ZNF770, ZNF771, ZNF772, ZNF773, ZNF774, ZNF775, ZNF776, ZNF777, ZNF778, ZNF780A, ZNF780B, ZNF781, ZNF782, ZNF783, ZNF784, ZNF785, ZNF786, ZNF787, ZNF788P, ZNF789, ZNF79, ZNF790, ZNF791, ZNF792, ZNF793, ZNF799, ZNF8, ZNF80
ZNF800, ZNF804A, ZNF804B, ZNF805, ZNF808, ZNF81, ZNF813, ZNF814, ZNF815P, ZNF816, ZNF818P, ZNF821, ZNF823, ZNF826P, ZNF827, ZNF829, ZNF83, ZNF830, ZNF831, ZNF833P, ZNF835, ZNF836, ZNF837, ZNF839, ZNF84, ZNF840P, ZNF841, ZNF843, ZNF844, ZNF845, ZNF846, ZNF85, ZNF850, ZNF852, ZNF853, ZNF860, ZNF861P, ZNF862, ZNF865, ZNF875, ZNF876P, ZNF878, ZNF879, ZNF880, ZNF883, ZNF888, ZNF891, ZNF892, ZNF90, ZNF91
ZNF92, ZNF93, ZNF98, ZNF99, ZNFX1, ZNG1A, ZNG1B, ZNG1C, ZNG1E, ZNG1F, ZNHIT1, ZNHIT2, ZNHIT3, ZNHIT6, ZNRD2, ZNRF1, ZNRF2, ZNRF3, ZNRF4, ZP1, ZP2, ZP3, ZP4, ZPBP, ZPBP2, ZPLD1, ZPR1, ZRANB1, ZRANB2, ZRANB3, ZRSR2, ZRSR2P1, ZSCAN1, ZSCAN10, ZSCAN12, ZSCAN16, ZSCAN18, ZSCAN2, ZSCAN20, ZSCAN21, ZSCAN22, ZSCAN23, ZSCAN25, ZSCAN26, ZSCAN29, ZSCAN30, ZSCAN31, ZSCAN32, ZSCAN4, ZSCAN5A
ZSCAN5B, ZSCAN5C, ZSCAN5DP, ZSCAN9, ZSWIM1, ZSWIM2, ZSWIM3, ZSWIM4, ZSWIM5, ZSWIM6, ZSWIM7, ZSWIM8, ZSWIM9, ZUP1, ZW10, ZWILCH, ZWINT, ZXDA, ZXDB, ZXDC, ZYG11A, ZYG11B, ZYX, ZZEF1, ZZZ3